Flavonoid biosynthesis in Vigna unguiculata (Cowpea)

Class: Secondary metabolite biosynthesis

Member: Chalcone synthase, gene CHS, UniProt P51089, EC 2.3.1.74
  (E)-4-coumaroyl-CoA + 3 malonyl-CoA + 3 H(+) = 2',4,4',6'-tetrahydroxychalcone + 3 CO2 + 4 CoA [RHEA:11128]
  Function: The primary product of this enzyme is 4,2',4',6'-tetrahydroxychalcone (also termed naringenin-chalcone or chalcone) which can under specific conditions spontaneously isomerize into naringenin.
